Relations of Homo sapiens GYS2 in PathBank, through Pathway Commons
These relations were computed from reaction records, so a cited paper may support only one of the underlying steps.

GYS2 catalyses a step that follows the step catalysed by GALT.
GYS2 catalyses a step that precedes the step catalysed by AK3; CANT1; NME2 [PMID 8602861, 9857012, 15238248]; NME6 [PMID 8602861, 9857012, 15238248]; RRM2 [PMID 8602861, 9857012, 14729598, 15238248]; RRM2B.